Organism: Mus musculus
Assembly: Heterodimer

Components:
- Itgb1 (Integrin beta-1, UniProt P09055), 1 copy
- Itga7 (Integrin alpha-7, UniProt Q61738), 1 copy

Evidence: biological system reconstruction evidence based on inference from background scientific knowledge used in manual assertion (ECO:0005547)
References: PMID 12297042, PMID 19693543

Complex: Integrin alpha7-beta1 complex
Complex Portal accession: CPX-3121
Also called: alpha-7/beta-1 integrin complex; α7β1 integrin complex

Cell adhesion, bi-directional signaling receptor which functions as a link between the extra-cellular matrix and the cytoskeleton. Primary laminin receptor on skeletal myoblasts and adult myofibers. During myogenic differentiation, it may induce changes in the shape and mobility of myoblasts, and facilitate their localization at laminin-rich sites of secondary fiber formation. It is involved in the maintenance of the myofibers cytoarchitecture as well as for their anchorage, viability and functional integrity.

Properties: Heterodimer of an alpha and a beta subunit. The alpha subunit is composed of an heavy and a light chain linked by a disulfide bond. The ligand-binding site forms in a region at the intersection of the integrin alpha-chain beta-propeller and the betaI domain, with the alpha chain being central in determining ligand specificity.

Gene Ontology: integrin-mediated signaling pathway (GO:0007229); cell-matrix adhesion (GO:0007160); myoblast maturation (GO:0048628); alpha7-beta1 integrin complex (GO:0034677); transmembrane signaling receptor activity (GO:0004888)